CRIPTO3
Organism: Homo sapiens
Identifier: P51864
Protein name: Protein CRIPTO3

Regulation collected from pathway and interaction resources:
- Signalling regulators without a cited paper, each inhibits CRIPTO3: CTBP1 [Wang]

Intercellular roles and location: ecm, ligand, plasma membrane, receptor, transmembrane, transmembrane predicted